Organism: Homo sapiens
Source: PhosphoSitePlus regulatory sites

Modified sites with a known effect (2):
- K136 acetylation: QISEVEPkYYADGED | function: acetylation; enzymatic activity, induced | process: carcinogenesis, induced; cell growth, induced; transcription, induced; signaling pathway regulation | note: induces SAMHD1 acetylation; regulates AP1 pathway activation mediated by ERK1/2 | PMID 20501853; 28978134
- S228 phosphorylation: STDVKDSsEASDSAS | function: phosphorylation | process: autophagy, inhibited | protein binding: PGK1 (disrupted) | note: inhibits Beclin1 phosphorylation | PMID 28238651

Protein: NAA10 (N-alpha-acetyltransferase 10, NatA catalytic subunit)
Protein type: ACETYLTRANSFERASE; Acetyltransferase; Amino Acid Metabolism - phenylalanine; Amino Acid Metabolism - tyrosine; EC 2.3.1.88; Lipid Metabolism - glycerophospholipid; Secondary Metabolites Metabolism - limonene and pinene degradation
UniProt: P41227
